Activation of mammalian target of rapamycin occurs through a complex signaling cascade
mTOR pathway: A current, up-to-date mini-review (Review). PAUL ZAROGOULIDIS, et al. Oncol Lett. 2014 Dec;8(6):2367-2370. PMC4214394, Figure 1

Activation of mammalian target of rapamycin occurs through a complex signaling cascade. mTOR, mammalian target of rapamycin; PI3K, phosphatidylinositol 3-kinase.

Possible Homo sapiens genes, matched automatically to the figure's text: BDNF, RHEB, TSC2, TSC1, MTOR, RICTOR, EEF2K, EEF2
